Relations of Homo sapiens UTP(4-) in HumanCyc, through Pathway Commons
These relations were computed from reaction records, so a cited paper may support only one of the underlying steps.

UTP(4-) is used to produce uridine 5'-monophosphate(2-) [PMID 15652174, 16752921, 17095758].
UTP(4-) reacts with ammonia.